MNXR162673: Sink doco13ecoa

Reaction: (13Z)-docosenoyl-CoA [side 1] = (13Z)-docosenoyl-CoA [side 2]
Mass and charge balanced. Transport between compartments.
Compounds:
- (13Z)-docosenoyl-CoA (MNXM1103851; chebi:74068), C43H72N7O17P3S, charge -4, SMILES CCCCCCCC/C=C\CCCCCCCCCCCC(=O)SCCNC(=O)CCNC(=O)[C@H](O)C(C)(C)COP(=O)([O-])OP(=O)([O-])OC[C@H]1O[C@@H](N2C=NC3=C2N=CN=C3N)[C@H](O)[C@@H]1OP(=O)([O-])[O-]

The same reaction in each source database:
- BiGG SK_doco13ecoa_c (Sink doco13ecoa): 13-Docosenoyl Coenzyme A [model boundary] = 13-Docosenoyl Coenzyme A [cytosol]
